Caption: MG53-mediated negative feedback regulation of skeletal myogenesis. MG53 transcription is initiated by an IGFR-IRS-1-Akt-MyoD pathway during skeletal myogenesis. The MG53 protein interacts with, ubiquitinates and degrades IRS-1, leading to the blockage of IGF and insulin signaling in fully-differentiated myotubes.
Paper: MG53-induced IRS-1 ubiquitination negatively regulates skeletal myogenesis and insulin signaling. Jae-Sung Yi, et al. Nat Commun. ;4:2354-2354. PMC3941707, Figure 8
Pathway figure: MG53-mediated negative feedback regulation of skeletal myogenesis
